# Diprenorphine (INN)
KEGG drug D07863

[Properties]
Formula: C26H35NO4
Exact mass: 425.2566
Mol weight: 425.56

[Efficacy]
Antidote, Narcotic antagonist, Opioid receptor agonist/antagonist

[Targets]
OPRK1
OPRM1

[Pathways of the targets]
Neuroactive ligand-receptor interaction (hsa04080)

[Class]
Analgesic
DG01587  Opioid receptor agonist/antagonist

[Classification]
Drug groups > Analgesic > DG01587  Opioid receptor agonist/antagonist > DG01273  Diprenorphine
Target-based classification of drugs > G Protein-coupled receptors > Rhodopsin family > Opioid > OPRM1
Target-based classification of drugs > G Protein-coupled receptors > Rhodopsin family > Opioid > OPRK1

[Comment]
Morphinan derivative
Same as: C11794
Chemical structure group: DG01273

[Cross-references]
CAS: 14357-78-9
PubChem: 96024559
LigandBox: D07863
NIKKAJI: J87.543K
